N-acetyllactosamine synthase
Rhea reaction RHEA:17745

Enzyme classification: EC 2.4.1.90, N-acetyllactosamine synthase
Equation: N-acetyl-D-glucosamine + UDP-alpha-D-galactose = beta-D-galactosyl-(1->4)-N-acetyl-D-glucosamine + UDP + H(+)
Left side:
- N-acetyl-D-glucosamine: CHEBI:506227; formula C8H15NO6, charge 0; SMILES CC(=O)N[C@H]1C(O)O[C@H](CO)[C@@H](O)[C@@H]1O
- UDP-alpha-D-galactose [UDP-α-D-galactose(2−)]: CHEBI:66914; formula C15H22N2O17P2, charge -2; SMILES O=c1ccn([C@@H]2O[C@H](COP(=O)([O-])OP(=O)([O-])O[C@H]3O[C@H](CO)[C@H](O)[C@H](O)[C@H]3O)[C@@H](O)[C@H]2O)c(=O)[nH]1
Right side:
- beta-D-galactosyl-(1->4)-N-acetyl-D-glucosamine [β-D-Galp-(1→4)-D-GlcpNAc]: CHEBI:60152; formula C14H25NO11, charge 0; SMILES CC(=O)N[C@H]1C(O)O[C@H](CO)[C@@H](O[C@@H]2O[C@H](CO)[C@H](O)[C@H](O)[C@H]2O)[C@@H]1O
- UDP [UDP(3−)]: CHEBI:58223; formula C9H11N2O12P2, charge -3; SMILES O=c1ccn([C@@H]2O[C@H](COP(=O)([O-])OP(=O)([O-])[O-])[C@@H](O)[C@H]2O)c(=O)[nH]1
- H(+) [hydron]: CHEBI:15378; formula H, charge 1; SMILES [H+]
Reaction SMILES (left to right): CC(=O)N[C@H]1C(O)O[C@H](CO)[C@@H](O)[C@@H]1O.O=C1C=CN([C@@H]2O[C@H](COP(=O)([O-])OP(=O)([O-])O[C@H]3O[C@H](CO)[C@H](O)[C@H](O)[C@H]3O)[C@@H](O)[C@H]2O)C(=O)N1>>CC(=O)N[C@H]1C(O)O[C@H](CO)[C@@H](O[C@@H]2O[C@H](CO)[C@H](O)[C@H](O)[C@H]2O)[C@@H]1O.O=C1C=CN([C@@H]2O[C@H](COP(=O)([O-])OP(=O)([O-])[O-])[C@@H](O)[C@H]2O)C(=O)N1.[H+]
Status: approved, chemically balanced.
Gene Ontology function: GO:0003945 N-acetyllactosamine synthase activity
Cross-references: MetaCyc N-ACETYLLACTOSAMINE-SYNTHASE-RXN; KEGG R01205

Enzymes curated in Swiss-Prot (17 proteins, 6 organisms):
- Bos taurus (Bovine): B4GALT1, Beta-1,4-galactosyltransferase 1 (P08037; physiological direction left-to-right; experimental; PMID:9405390); B4GALT3, Beta-1,4-galactosyltransferase 3 (Q5EA87; physiological direction left-to-right; by similarity)
- Homo sapiens (Human): B4GALT3, Beta-1,4-galactosyltransferase 3 (O60512; physiological direction left-to-right; experimental; PMID:9405390); B4GALT4, Beta-1,4-galactosyltransferase 4 (O60513; physiological direction left-to-right; experimental; PMID:9792633); B4GALT2, Beta-1,4-galactosyltransferase 2 (O60909; physiological direction left-to-right; experimental; PMID:11588157, PMID:9405390); B4GALT1, Beta-1,4-galactosyltransferase 1 (P15291; physiological direction left-to-right; experimental; PMID:16157350)
- Cricetulus griseus (Chinese hamster) (Cricetulus barabensis griseus): B4GALT4, Beta-1,4-galactosyltransferase 4 (Q80WN7; physiological direction left-to-right; by similarity); B4GALT3, Beta-1,4-galactosyltransferase 3 (Q80WN8; physiological direction left-to-right; by similarity); B4GALT2, Beta-1,4-galactosyltransferase 2 (Q80WN9; physiological direction left-to-right; by similarity)
- Mus musculus (Mouse): B4galt1, Beta-1,4-galactosyltransferase 1 (P15535; physiological direction left-to-right; by similarity); B4galt3, Beta-1,4-galactosyltransferase 3 (Q91YY2; physiological direction left-to-right; by similarity); B4galt4, Beta-1,4-galactosyltransferase 4 (Q9JJ04; physiological direction left-to-right; by similarity); B4galt2, Beta-1,4-galactosyltransferase 2 (Q9Z2Y2; physiological direction left-to-right; by similarity)
- Pongo abelii (Sumatran orangutan) (Pongo pygmaeus abelii): B4GALT3, Beta-1,4-galactosyltransferase 3 (Q5NVN3; physiological direction left-to-right; by similarity)
- Rattus norvegicus (Rat): B4galt1, Beta-1,4-galactosyltransferase 1 (P80225; physiological direction left-to-right; by similarity); B4galt4, Beta-1,4-galactosyltransferase 4 (Q66HH1; physiological direction left-to-right; by similarity); B4galt3, Beta-1,4-galactosyltransferase 3 (Q6P768; physiological direction left-to-right; by similarity)

Literature: PMID:15465321, PMID:9792633, PMID:12927542, PMID:4631039, PMID:6201486, PMID:203458
